# Benzo[a]pyrene + Oxygen + NADH + H+ <=> Benzo[a]pyrene-cis-4,5-dihydrodiol + NAD+
KEGG reaction R09204

[Equation]
Benzo[a]pyrene + Oxygen + NADH + H+ <=> Benzo[a]pyrene-cis-4,5-dihydrodiol + NAD+

[Compounds]
  NAD+ (C00003, C21H28N7O14P2)
  NADH (C00004, C21H29N7O14P2)
  Oxygen (C00007, O2)
  H+ (C00080, H)
  Benzo[a]pyrene (C07535, C20H12)
  Benzo[a]pyrene-cis-4,5-dihydrodiol (C18270, C20H14O2)

[Substrate-product pairs]
  NAD+ / NADH (RC00001)
  Benzo[a]pyrene / Benzo[a]pyrene-cis-4,5-dihydrodiol (RC02453)

[Pathways]
  Polycyclic aromatic hydrocarbon degradation (map00624)
  Microbial metabolism in diverse environments (map01120)

[Enzymes]
  (EC 1.14.12.-)

[Comment]
  benzo[a]pyrene 4,5-dioxygenase
